Curated chemical-gene interactions, Comparative Toxicogenomics Database (part 1 of 3)
Organism: Mus musculus

The compound results in increased expression of protein:
- Abcf2, Acadm, Acat1, Acin1, Actg1, Actr3, Aldh18a1, Aldh7a1, Alpl, Ampd2, Anxa2, Anxa4, Anxa6, Ap1b1, Ap2m1, Aprt, Arf3, Arf5, Arpc1b, Arpc2, As3mt, Atp5mg, Aurkb, Baz1b, Carhsp1, Cavin2, Cbfb, Cdc37, Cenpv, Clpp, Clpx, Col18a1, Coro1b, Coro1c, Cox6c, Csrp2, Ctbp1, Ctnnd1, Dbn1, Ddb1, Ddx1, Ddx21, Dhx9, Dnmt3a, Eef1a2, Eftud2, Eif2b4, Eif2s3x, Eif6, Elavl1, Elavl3, Etfb, Ezr, Faf1, Farsb, Fbl, Fbln1, Fkbp8, Fmr1, Gars1, Glipr2, Glo1, Gnai3, Gnl3, Golim4, H1f2, H1f4, H1f5, H2az2, Hnrnpa1, Hnrnpa2b1, Hnrnpa3, Hnrnpd, Hnrnpl, Hnrnpll, Ilf3, Itpa, Lap3, Lbr, Lmna, Lmnb1, Lmnb2, Lsm5, Lsm6, Macroh2a1, Map2k1, Matr3, Mki67, Mtch2, Myh10, Naa38, Nasp, Ncapg, Ncaph, Ndufa9, Nes, Nip7, Nnt, Nolc1, Nop56, Nop58, Nsf, Nup50, Nutf2-ps2, Osbpl1a, Oxsr1, Parp1, Pes1, Plrg1, Pmpca, Polr2a, Polr2b, Polr2g, Ppib, Ppp1r8, Prpf19, Prpf4b, Prpf8, Psmc1, Psmc5, Psme1, Ptbp1, Ptbp3, Pycr2, Rab5c, Rad21, Rbbp6, Rbfox2, Rbm39, Rbmxl1, Rcc1, Rcl1, Rnh1, Rpl18, Rpl36a, Rpl7, Rps13, Rps3, Rps6ka1, Rps9, Rrp1, Rsl1d1, Ruvbl2, S100a6, Sacm1l, Sec22b, Sf3a1, Sf3b2, Sf3b5, Sfn (PMID 26558463)
- Smarca5, Smarcc2, Smarce1, Smc1a, Smc3, Smc4, Smu1, Snrnp40, Snrnp70, Snrpa, Snrpd2, Snrpe, Snrpn, Snx5, Sptan1, Stom, Stx12, Suclg1, Sumo1, Supt4a, Supt5, Syne2, Tbl2, Tfg, Tln1, Tmod2, Top1, Top2a, Tpp1, Tra2a, Tra2b, Ttn, Tubb3, Tubb4a, Tubg1, U2af2, Usp39, Usp5, Vat1l, Vim, Wdr5, Xpot, Xrcc1, Ykt6, Chchd2l2 (PMID 26558463)
- Cd40, Cd86, Itgam, Nos2, Ptprc (PMID 26254549)
- Il1b, Il6, Tnf (PMID 22919443)
- Casp1, Nlrp3 (PMID 33994527)
- Cox4i1, Cox4i2 (PMID 21598289)
- Il10, Tgfb1 (PMID 28268219)
- Acsl4 (PMID 36435477)
- Bax (PMID 12880480)
- Casp3 (PMID 20079841)
- Lonp1 (PMID 22776087)
- Map3k5 (PMID 28939911)
- Mpo (PMID 23593274)
- Myd88 (PMID 31299241)
- Pin1 (PMID 23754278)
- Snca (PMID 31187328)
- Sqstm1 (PMID 30165626)
- Tgfbr1 (PMID 34967706)
- Tgm2 (PMID 30195017)
- Tlr4 (PMID 26881113)
- Ulk1 (PMID 25680463)

The compound results in increased expression of mRNA:
- Abcc5, Acaa1a, Acbd4, Angptl6, Arap3, Arhgdib, Arhgef2, Asphd1, Avpi1, Chac1, Clic4, Cln8, Coasy, Cryzl1, Cth, Cyb5r1, Ddit3, Dgat2, Elovl7, Erdr1x, Fdxr, Fetub, Flcn, Fnip1, Gdap1l1, Got1, Gpr19, Gprasp2, Gpt2, Gtpbp2, Hmgcl, Hsd17b8, Hspe1, Igfbp6, Kyat1, Lck, Lonp1, Magi1, Mthfr, Nagk, Nfu1, Ninj1, Nupr1, Ormdl3, P2rx4, Pbxip1, Pdxk, Pkn1, Plcb3, Plcd3, Ppp1r15a, Prkcd, Psd, Psph, Ptgir, Reep6, Rgl3, Rhou, Ric8a, Rit1, Rnd1, Slc12a4, Slc25a33, Slc48a1, Slc50a1, Slc6a9, Slc7a3, Slc7a5, Stbd1, Stx4a, Tbc1d31, Tbc1d9b, Tfr2, Tiam2, Trib3, Trip10 (PMID 22776087)
- Atp2b2, Atxn3, Casp3, Drd2, Fgf13, Mapt, Ncoa1, Nfasc, Nr4a2, Nrxn3, Park7, Prkn, Psen2, Slc18a2, Slc6a3, Stub1, Tcf7l2 (PMID 26558463)
- Angptl2, Ankrd28, Cblb, Cntnap1, Col26a1, Gpr37, Hcrtr2, Mmrn2, Prrc2c, S100g, Ubl4b, Wdr5b, Zzef1 (PMID 17475336)
- Mir151, Mir182, Mir222, Mir423 (PMID 32016794)
- Gfap, Itgam, Tnf (PMID 15140182)
- Hif1a, Ptgs2, Slc2a1 (PMID 30686998)
- Miat, Tgfb1, Tgfbr1 (PMID 34967706)
- Casp1, Nlrp3 (PMID 33994527)
- Cat, Sod1 (PMID 17433543)
- Cox4i1, Cox4i2 (PMID 21598289)
- Il1b, Il6 (PMID 22919443)
- Bax (PMID 26300475)
- Bbc3 (PMID 23500530)
- Hmox1 (PMID 11181820)
- Mmp9 (PMID 19962414)
- Nos2 (PMID 26254549)
- Pin1 (PMID 23754278)
- Pla2g4a (PMID 20868657)
- Snca (PMID 26056851)
- Snhg1 (PMID 31907031)
- Tlr4 (PMID 26881113)
- Ulk1 (PMID 25680463)

The compound results in decreased expression of protein:
- Alad, Arpp19, Atp1b3, Bcap31, Bub1b, Cat, Ccdc47, Cd63, Cdk4, Clic4, Cnbp, Copb2, Ctsa, Cttn, Cul1, Dbh, Dctpp1, Ddx42, Derl1, Dstn, Dusp3, Eef1e1, Ehd1, Eif3h, Elovl5, Fkbp5, Fxr1, G3bp2, Gaa, Gata4, Gclm, H1f3, Hsd17b4, Hspb8, Ilkap, Ivns1abp, Kif5c, Lamtor3, Lman2, Msn, Mtdh, Mthfd2, Mtpn, Nap1l4, Naxd, Ndufs1, Nme1, Npc1, Nup62, Oat, Pabpc4, Pafah1b1, Pak1ip1, Pcyox1, Peg3, Pnp, Por, Prdx1, Prdx4, Prkcsh, Psma5, Psmc4, Rab2a, Rala, Ranbp1, Rbm3, Rpl22, Rpl23, Rpl38, Rplp1, Rps29, Rps5, Scg2, Sdf2l1, Sdhc, Slc38a2, Slc3a2, Sod1, Sod2, Spcs2, Srrt, Tbrg4, Tfrc, Tpm1, Uba2, Ubap2, Ube2k, Ube2l3, Ubqln1, Ubqln2, Vps4b, Ywhag (PMID 26558463)
- Bnip3, Fam162a, Ldha, Pkm (PMID 22776087)
- Nqo1, Nrf1, Sirt3, Tfam (PMID 33994527)
- Bcl2l1, Gdnf, Igf1 (PMID 28268219)
- Fth1, Gpx4, Zfp36 (PMID 36435477)
- Arg1, Mrc1 (PMID 31299241)
- Hmox1, Nfe2l2 (PMID 31187328)
- Lamp1, Map1lc3a (PMID 30165626)
- Bcl2 (PMID 12880480)
- Dnaja3 (PMID 22016808)
- Hmga2 (PMID 37822284)
- Maob (PMID 26056851)
- Slc6a3 (PMID 23665943)
- Th (PMID 20007850)

The compound results in decreased expression of mRNA:
- Aldoa, Bhlhe40, Bnip3, Cdo1, Dkk1, Egln3, Egr1, Eno1, Esco2, Hk2, Kdm3a, Ldha, Nfkbia, P4ha1, Pfkl, Pgam1, Pgk1, Pkm, Ppp1r12a, Rrm2, Scube3, Slc16a3, Slc2a1, Tbxas1, Txnip (PMID 17475336)
- Cox7a1, mt-Cytb, Dhcr7, Fam162a, Fasn, Gapdh, Gpi1, mt-Nd4, Ndufv3, Ppfibp2, Scd2, Tpi1 (PMID 22776087)
- Cd200, Cd200r1, Il10, Mrc1, Shpk, Tgfb1 (PMID 32606391)
- Mir1247, Mir150, Mir15a, Mir23a, Mir3966 (PMID 32016794)
- Cdx2, Gata3, Tead4 (PMID 27037955)
- Nqo1, Nrf1, Tfam (PMID 33994527)
- Lamp1, Map1lc3a (PMID 30165626)
- Mir221, Nfe2l2 (PMID 34967706)
- Slc6a3, Th (PMID 23665943)
- Bcl2 (PMID 26300475)
- Ddc (PMID 26558463)
- Drd2 (PMID 29566083)
- Gdnf (PMID 28268219)
- Hmga2 (PMID 37822284)
- Igf1 (PMID 26254549)
- Zfp36 (PMID 36435477)

The compound affects the localization of protein:
- Cdx2, Esr1 (PMID 27037955)
- Aifm1 (PMID 16860906)
- Cycs (PMID 26300475)
- Prkn (PMID 22872702)
- Tfeb (PMID 30165626)

The compound results in increased activity of protein:
- Casp1, Casp3, Mapk8, Mapk9 (PMID 11181820)
- Cat (PMID 17433543)
- Ldha (PMID 34113786)

The compound results in decreased activity of protein:
- Akt1, Mef2d (PMID 22891246)
- Slc6a3 (PMID 22192054)
- Th (PMID 20184101)

The compound results in increased secretion of protein:
- Il1b, Nos2, Tnf (PMID 26881113)

The compound results in increased cleavage of protein:
- Casp3 (PMID 34967706)
- Parp1 (PMID 20946892)

The compound results in decreased expression of mRNA alternative form:
- Cd200 (PMID 32606391)
- Dlgap4 (PMID 37822284)

The compound results in decreased phosphorylation of protein:
- Gsk3b (PMID 22891246)
- Rps6kb1 (PMID 25680463)

The compound results in increased phosphorylation of protein:
- Mtor (PMID 37741537)
- Nfkbia (PMID 31299241)

The compound results in increased expression of protein modified form:
- Casp3 (PMID 28268219)

The compound affects the expression of protein:
- Dnm1l (PMID 33472166)

The compound affects the expression of mRNA:
- Il1rn (PMID 32606391)

The compound binds to protein:
- Slc6a3 (PMID 23665943)

The compound analog results in increased expression of protein:
- Tnf (PMID 27026709)

Interactions in context:
- the compound promotes the reaction [ABL1 protein binds to and results in increased phosphorylation of and results in increased activity of GSK3B protein] (PMID 30165626)
- the compound results in increased phosphorylation of and results in increased activity of ABL1 protein (PMID 30165626)
- 3-Hydroxybutyric Acid affects the reaction [ZFP36 protein affects the reaction [the compound results in increased expression of ACSL4 protein]] (PMID 36435477)
- 3-Hydroxybutyric Acid inhibits the reaction [the compound results in increased expression of ACSL4 protein] (PMID 36435477)
- ACSL4 protein affects the reaction [the compound results in decreased expression of FTH1 protein] (PMID 36435477)
- ACSL4 protein affects the reaction [the compound results in decreased expression of GPX4 protein] (PMID 36435477)
- ACSL4 protein affects the reaction [the compound results in decreased expression of TH protein] (PMID 36435477)
- ferrostatin-1 inhibits the reaction [the compound results in increased expression of ACSL4 protein] (PMID 36435477)
- ZFP36 protein affects the reaction [the compound results in increased expression of ACSL4 protein] (PMID 36435477)
- ZFP36 protein affects the reaction [ACSL4 protein affects the reaction [the compound results in decreased expression of FTH1 protein]] (PMID 36435477)
- ZFP36 protein affects the reaction [ACSL4 protein affects the reaction [the compound results in decreased expression of GPX4 protein]] (PMID 36435477)
- ZFP36 protein affects the reaction [ACSL4 protein affects the reaction [the compound results in decreased expression of TH protein]] (PMID 36435477)
- ZFP36 protein inhibits the reaction [the compound results in increased expression of ACSL4 protein] (PMID 36435477)
- ATRN protein affects the reaction [the compound affects the localization of AIFM1 protein] (PMID 16860906)
- allyl sulfide inhibits the reaction [AQP4 protein affects the susceptibility to the compound] (PMID 20615459)
- AQP4 protein affects the susceptibility to the compound (PMID 20615459)
- [AQP4 protein affects the susceptibility to the compound] which affects the expression of CYP2E1 mRNA (PMID 20615459)
- AQP4 protein inhibits the reaction [the compound results in increased abundance of Reactive Oxygen Species] (PMID 20615459)
- AQP9 gene mutant form inhibits the reaction [the compound results in decreased abundance of Homovanillic Acid] (PMID 29566083)
- AQP9 gene mutant form results in decreased susceptibility to the compound (PMID 29566083)
- the compound affects the reaction [IL4 protein results in increased expression of ARG1 mRNA] (PMID 32606391)
- the compound inhibits the reaction [IL4 protein results in increased expression of ARG1 mRNA] (PMID 26114860)
- the compound inhibits the reaction [IL4 protein results in increased expression of ARG1 protein] (PMID 26114860, 32606391)
- Donepezil inhibits the reaction [the compound inhibits the reaction [IL4 protein results in increased expression of ARG1 mRNA]] (PMID 26114860)
- Donepezil inhibits the reaction [the compound inhibits the reaction [IL4 protein results in increased expression of ARG1 protein]] (PMID 26114860)
- ASCL4 protein affects the reaction [the compound results in increased expression of SNCA protein] (PMID 36435477)
- ZFP36 protein affects the reaction [ASCL4 protein affects the reaction [the compound results in increased expression of SNCA protein]] (PMID 36435477)
- ATRN protein results in decreased susceptibility to the compound (PMID 16860906)
- dorsomorphin inhibits the reaction [sophoricoside inhibits the reaction [the compound results in increased expression of BAX protein]] (PMID 37741537)
- MIAT affects the reaction [the compound results in increased expression of BAX protein] (PMID 34967706)
- Sirolimus inhibits the reaction [sophoricoside inhibits the reaction [the compound results in increased expression of BAX protein]] (PMID 37741537)
- sophoricoside inhibits the reaction [the compound results in increased expression of BAX protein] (PMID 37741537)
- BBC3 protein affects the susceptibility to the compound (PMID 23500530)
- dorsomorphin inhibits the reaction [sophoricoside inhibits the reaction [the compound results in decreased expression of BCL2 protein]] (PMID 37741537)
- MIAT affects the reaction [the compound results in decreased expression of BCL2 protein] (PMID 34967706)
- Sirolimus inhibits the reaction [sophoricoside inhibits the reaction [the compound results in decreased expression of BCL2 protein]] (PMID 37741537)
- sophoricoside inhibits the reaction [the compound results in decreased expression of BCL2 protein] (PMID 37741537)
- [CD47 protein binds to SIRPA protein] inhibits the reaction [the compound results in decreased expression of BCL2L1 protein] (PMID 28268219)
- NSC 23766 inhibits the reaction [[CD47 protein binds to SIRPA protein] inhibits the reaction [the compound results in decreased expression of BCL2L1 protein]] (PMID 28268219)
- [the compound co-treated with SNCA protein] results in increased expression of CASP1 protein (PMID 38016618)
- baicalin inhibits the reaction [[the compound co-treated with SNCA protein] results in increased expression of CASP1 protein] (PMID 38016618)
- NFE2L2 protein affects the reaction [baicalin inhibits the reaction [[the compound co-treated with SNCA protein] results in increased expression of CASP1 protein]] (PMID 38016618)
- salvianolic acid B inhibits the reaction [the compound results in increased expression of CASP1 mRNA] (PMID 33994527)
- salvianolic acid B inhibits the reaction [the compound results in increased expression of CASP1 protein] (PMID 33994527)
- 8-phenyl-6a,7,8,9,9a,10-hexahydro-6H-isoindolo(5,6-g)quinoxaline-7,9-dione inhibits the reaction [the compound results in increased activity of CASP3 protein] (PMID 20946892)
- [CD47 protein binds to SIRPA protein] inhibits the reaction [the compound results in increased expression of CASP3 protein modified form] (PMID 28268219)
- MIAT affects the reaction [the compound results in increased cleavage of CASP3 protein] (PMID 34967706)
- NSC 23766 inhibits the reaction [[CD47 protein binds to SIRPA protein] inhibits the reaction [the compound results in increased expression of CASP3 protein modified form]] (PMID 28268219)
- PIN1 mutant form inhibits the reaction [the compound results in increased activity of CASP3 protein] (PMID 23754278)
- Rosmarinic Acid inhibits the reaction [the compound results in increased activity of CASP3 protein] (PMID 20966113)
- sophoricoside inhibits the reaction [the compound results in increased cleavage of CASP3 protein] (PMID 37741537)
- mangiferin inhibits the reaction [the compound results in increased expression of CAT mRNA] (PMID 17433543)
- [IL4 protein co-treated with the compound] results in decreased expression of CD200 mRNA alternative form (PMID 32606391)
- the compound inhibits the reaction [IL4 protein results in increased expression of CD200R1 mRNA] (PMID 32606391)
- TGFB1 protein inhibits the reaction [the compound results in increased expression of CD40 protein] (PMID 26254549)
- [CD47 protein binds to SIRPA protein] which results in decreased susceptibility to the compound (PMID 28268219)
- NSC 23766 inhibits the reaction [[CD47 protein binds to SIRPA protein] which results in decreased susceptibility to the compound] (PMID 28268219)
- TGFB1 protein inhibits the reaction [the compound results in increased expression of CD86 protein] (PMID 26254549)
- the compound inhibits the reaction [IL4 protein results in increased expression of CHIL3 mRNA] (PMID 26114860, 32606391)
- the compound inhibits the reaction [IL4 protein results in increased expression of CHIL3 protein] (PMID 26114860)
- Donepezil inhibits the reaction [the compound inhibits the reaction [IL4 protein results in increased expression of CHIL3 mRNA]] (PMID 26114860)
- Donepezil inhibits the reaction [the compound inhibits the reaction [IL4 protein results in increased expression of CHIL3 protein]] (PMID 26114860)
- the compound promotes the reaction [[lipopolysaccharide, E. coli O26-B6 co-treated with IFNG protein] results in increased expression of CYBB mRNA] (PMID 30686998)
- DAT protein results in increased uptake of the compound (PMID 21385734)
- methylmercuric chloride inhibits the reaction [DAT protein results in increased uptake of the compound] (PMID 21385734)
- DLGAP4 mRNA alternative form inhibits the reaction [the compound results in decreased expression of HMGA2 mRNA] (PMID 37822284)
- DLGAP4 mRNA alternative form inhibits the reaction [the compound results in decreased expression of HMGA2 protein] (PMID 37822284)
- DLGAP4 mRNA alternative form inhibits the reaction [the compound results in increased expression of IL1B protein] (PMID 37822284)
- DLGAP4 mRNA alternative form inhibits the reaction [the compound results in increased expression of IL6 protein] (PMID 37822284)
- DLGAP4 mRNA alternative form inhibits the reaction [the compound results in increased expression of TNF protein] (PMID 37822284)
- EIF4A3 protein affects the reaction [DLGAP4 mRNA alternative form inhibits the reaction [the compound results in decreased expression of HMGA2 mRNA]] (PMID 37822284)
- EIF4A3 protein affects the reaction [DLGAP4 mRNA alternative form inhibits the reaction [the compound results in decreased expression of HMGA2 protein]] (PMID 37822284)
- STUB1 protein affects the reaction [the compound affects the expression of DNM1L protein] (PMID 33472166)
- EN1 protein results in decreased susceptibility to the compound (PMID 21892157)
- EN2 protein results in decreased susceptibility to the compound (PMID 21892157)
- the compound inhibits the reaction [IL4 protein results in increased expression of FIZ1 mRNA] (PMID 26114860)
- the compound inhibits the reaction [IL4 protein results in increased expression of FIZ1 protein] (PMID 26114860)
- Donepezil inhibits the reaction [the compound inhibits the reaction [IL4 protein results in increased expression of FIZ1 mRNA]] (PMID 26114860)
- Donepezil inhibits the reaction [the compound inhibits the reaction [IL4 protein results in increased expression of FIZ1 protein]] (PMID 26114860)
- 3-Hydroxybutyric Acid affects the reaction [ZFP36 protein affects the reaction [the compound results in decreased expression of FTH1 protein]] (PMID 36435477)
- 3-Hydroxybutyric Acid inhibits the reaction [the compound results in decreased expression of FTH1 protein] (PMID 36435477)
- ferrostatin-1 inhibits the reaction [the compound results in decreased expression of FTH1 protein] (PMID 36435477)
- ZFP36 protein affects the reaction [the compound results in decreased expression of FTH1 protein] (PMID 36435477)
- ZFP36 protein inhibits the reaction [the compound results in decreased expression of FTH1 protein] (PMID 36435477)
- [the compound co-treated with puerarin] results in decreased phosphorylation of FYN protein (PMID 32763437)
- [the compound co-treated with puerarin] results in increased expression of GCLC mRNA (PMID 32763437)
- [the compound co-treated with puerarin] results in increased expression of GCLC protein (PMID 32763437)
- NFE2L2 protein affects the reaction [[the compound co-treated with puerarin] results in increased expression of GCLC mRNA] (PMID 32763437)
- NFE2L2 protein affects the reaction [[the compound co-treated with puerarin] results in increased expression of GCLC protein] (PMID 32763437)
- 3-Hydroxybutyric Acid affects the reaction [ZFP36 protein affects the reaction [the compound results in decreased expression of GPX4 protein]] (PMID 36435477)
- 3-Hydroxybutyric Acid inhibits the reaction [the compound results in decreased expression of GPX4 protein] (PMID 36435477)
- ferrostatin-1 inhibits the reaction [the compound results in decreased expression of GPX4 protein] (PMID 36435477)
- ZFP36 protein affects the reaction [the compound results in decreased expression of GPX4 protein] (PMID 36435477)
- ZFP36 protein inhibits the reaction [the compound results in decreased expression of GPX4 protein] (PMID 36435477)
- [the compound co-treated with puerarin] results in increased phosphorylation of GSK3B protein (PMID 32763437)
- the compound promotes the reaction [GSK3B protein binds to TFEB protein] (PMID 30165626)
- the compound results in increased phosphorylation of and results in increased activity of GSK3B protein (PMID 30165626)
- Chir 99021 inhibits the reaction [the compound promotes the reaction [GSK3B protein binds to TFEB protein]] (PMID 30165626)
- Imatinib Mesylate inhibits the reaction [the compound results in increased phosphorylation of and results in increased activity of GSK3B protein] (PMID 30165626)
- the compound inhibits the reaction [Oxygen deficiency results in increased expression of and results in increased activity of HIF1A protein] (PMID 10961998)
- [baicalin co-treated with the compound co-treated with SNCA protein] results in increased expression of HMOX1 protein (PMID 38016618)
- cinnamaldehyde inhibits the reaction [the compound results in decreased expression of HMOX1 protein] (PMID 31187328)
- Curcumin inhibits the reaction [the compound results in decreased expression of HMOX1 protein] (PMID 31187328)
- NFE2L2 protein affects the reaction [[baicalin co-treated with the compound co-treated with SNCA protein] results in increased expression of HMOX1 protein] (PMID 38016618)
- SB 216763 inhibits the reaction [the compound results in decreased expression of HMOX1 protein] (PMID 31187328)
- the compound inhibits the reaction [[lipopolysaccharide, E. coli O26-B6 co-treated with IFNG protein] results in increased expression of IL1B mRNA] (PMID 30686998)
- the compound inhibits the reaction [[lipopolysaccharide, E. coli O26-B6 co-treated with IFNG protein] results in increased expression of IL1B protein] (PMID 30686998)
- the compound inhibits the reaction [[lipopolysaccharide, E. coli O26-B6 co-treated with IFNG protein] results in increased expression of IL6 protein] (PMID 30686998)
- the compound promotes the reaction [[lipopolysaccharide, E. coli O26-B6 co-treated with IFNG protein] results in increased expression of PTGS2 mRNA] (PMID 30686998)
- [lipopolysaccharide, E. coli O26-B6 co-treated with IFNG protein] results in increased susceptibility to the compound (PMID 30686998)
- the compound results in decreased expression of and results in decreased secretion of IGF1 protein (PMID 26254549)
- 2-(4-morpholinyl)-8-phenyl-4H-1-benzopyran-4-one inhibits the reaction [TGFB1 protein inhibits the reaction [the compound results in decreased expression of and results in decreased secretion of IGF1 protein]] (PMID 26254549)
- SB 203580 inhibits the reaction [TGFB1 protein inhibits the reaction [the compound results in decreased expression of and results in decreased secretion of IGF1 protein]] (PMID 26254549)
- TGFB1 protein inhibits the reaction [the compound results in decreased expression of and results in decreased secretion of IGF1 protein] (PMID 26254549)
- TGFB1 protein inhibits the reaction [the compound results in decreased expression of IGF1 mRNA] (PMID 26254549)
- TGFBR1 protein promotes the reaction [TGFB1 protein inhibits the reaction [the compound results in decreased expression of IGF1 protein]] (PMID 26254549)
- the compound inhibits the reaction [IL4 protein results in increased expression of IL10] (PMID 26114860)
- Donepezil inhibits the reaction [the compound inhibits the reaction [IL4 protein results in increased expression of IL10]] (PMID 26114860)
- [IL4 protein co-treated with the compound] results in decreased expression of IL10 mRNA (PMID 32606391)
- the compound inhibits the reaction [IL4 protein results in increased expression of IL13] (PMID 26114860)
- Donepezil inhibits the reaction [the compound inhibits the reaction [IL4 protein results in increased expression of IL13]] (PMID 26114860)
- [the compound co-treated with SNCA protein] results in increased expression of IL1B mRNA (PMID 38016618)
- [the compound co-treated with SNCA protein] results in increased expression of IL1B protein (PMID 38016618)
- the compound results in increased expression of and results in increased secretion of IL1B protein (PMID 26254549, 31299241)
- 2-(4-morpholinyl)-8-phenyl-4H-1-benzopyran-4-one inhibits the reaction [TGFB1 protein inhibits the reaction [the compound results in increased expression of and results in increased secretion of IL1B protein]] (PMID 26254549)
- baicalin inhibits the reaction [[the compound co-treated with SNCA protein] results in increased expression of IL1B mRNA] (PMID 38016618)
- baicalin inhibits the reaction [[the compound co-treated with SNCA protein] results in increased expression of IL1B protein] (PMID 38016618)
- Donepezil inhibits the reaction [the compound results in increased expression of IL1B mRNA] (PMID 26114860)
- Donepezil inhibits the reaction [the compound results in increased expression of IL1B protein] (PMID 26114860)
- NFE2L2 protein affects the reaction [baicalin inhibits the reaction [[the compound co-treated with SNCA protein] results in increased expression of IL1B protein]] (PMID 38016618)
- Quercetin inhibits the reaction [the compound results in increased expression of IL1B mRNA] (PMID 22919443)
- Quercetin inhibits the reaction [the compound results in increased expression of IL1B protein] (PMID 22919443)
- salvianolic acid B inhibits the reaction [the compound results in increased expression of IL1B mRNA] (PMID 33994527)
- salvianolic acid B inhibits the reaction [the compound results in increased expression of IL1B protein] (PMID 33994527)
- SB 203580 inhibits the reaction [TGFB1 protein inhibits the reaction [the compound results in increased expression of and results in increased secretion of IL1B protein]] (PMID 26254549)
- sesamin inhibits the reaction [the compound results in increased expression of IL1B mRNA] (PMID 22919443)
- sesamin inhibits the reaction [the compound results in increased expression of IL1B protein] (PMID 22919443)
- TGFB1 protein inhibits the reaction [the compound results in increased expression of and results in increased secretion of IL1B protein] (PMID 26254549)
- TGFB1 protein inhibits the reaction [the compound results in increased expression of IL1B mRNA] (PMID 26254549)
- TGFBR1 protein promotes the reaction [TGFB1 protein inhibits the reaction [the compound results in increased expression of IL1B protein]] (PMID 26254549)
- TLR4 protein affects the reaction [the compound results in increased secretion of IL1B protein] (PMID 26881113)
- the compound inhibits the reaction [IL4 protein results in increased expression of MRC1 mRNA] (PMID 32606391)
- the compound inhibits the reaction [IL4 protein results in increased expression of MRC1 protein] (PMID 32606391)
- the compound inhibits the reaction [IL4 protein results in increased expression of RETNLA mRNA] (PMID 32606391)
- the compound inhibits the reaction [IL4 protein results in increased expression of TGFB2] (PMID 26114860)
- the compound inhibits the reaction [IL4 protein results in increased phosphorylation of STAT6 protein] (PMID 26114860)
- the compound promotes the reaction [IL4 protein results in increased expression of SLC2A1 mRNA] (PMID 32606391)
- Donepezil inhibits the reaction [the compound inhibits the reaction [IL4 protein results in increased expression of TGFB2]] (PMID 26114860)
- Donepezil inhibits the reaction [the compound inhibits the reaction [IL4 protein results in increased phosphorylation of STAT6 protein]] (PMID 26114860)
- [IL4 protein co-treated with the compound] affects the expression of TGFB1 mRNA (PMID 32606391)
- [IL4 protein co-treated with the compound] results in decreased expression of SHPK mRNA (PMID 32606391)
- [IL4 protein co-treated with the compound] results in increased expression of PFKP mRNA (PMID 32606391)
- [IL4 protein co-treated with the compound] results in increased expression of PPARGC1B mRNA (PMID 32606391)
- IL4 protein promotes the reaction [the compound results in increased expression of SLC2A1 mRNA] (PMID 32606391)
- [the compound co-treated with SNCA protein] results in increased expression of IL6 mRNA (PMID 38016618)
- the compound results in increased expression of and results in increased secretion of IL6 protein (PMID 31299241)
- baicalin inhibits the reaction [[the compound co-treated with SNCA protein] results in increased expression of IL6 mRNA] (PMID 38016618)
- Donepezil inhibits the reaction [the compound results in increased expression of IL6 mRNA] (PMID 26114860)
- Donepezil inhibits the reaction [the compound results in increased expression of IL6 protein] (PMID 26114860)
- Quercetin inhibits the reaction [the compound results in increased expression of IL6 mRNA] (PMID 22919443)
- Quercetin inhibits the reaction [the compound results in increased expression of IL6 protein] (PMID 22919443)
- sesamin inhibits the reaction [the compound results in increased expression of IL6 mRNA] (PMID 22919443)
- sesamin inhibits the reaction [the compound results in increased expression of IL6 protein] (PMID 22919443)
- 2-(4-morpholinyl)-8-phenyl-4H-1-benzopyran-4-one inhibits the reaction [TGFB1 protein inhibits the reaction [the compound results in increased expression of ITGAM protein]] (PMID 26254549)
- SB 203580 inhibits the reaction [TGFB1 protein inhibits the reaction [the compound results in increased expression of ITGAM protein]] (PMID 26254549)

Compound: 1-Methyl-4-phenylpyridinium (MeSH D015655)
